iCstr1115FB23 (BioModels MODEL2304270002): 2-Oxocarboxylic acid metabolism
Organism: Corynebacterium striatum
27 reactions and 25 genes.

1. Acetylornithine deacetylase (ACODA), EC 3.5.1.14, 3.5.1.16
   N2-Acetyl-L-ornithine + H2O => Acetate + Ornithine  (default)
   Genes: I6I72_RS10770 [I6I72_10770] or I6I72_RS03145 [I6I72_03145] or I6I72_RS04085 [I6I72_04085]
   Rhea 15941, 15942; KEGG R00669; MetaNetX MNXR95377

2. Ornithine transacetylase (ORNTAC), EC 2.3.1.35
   N2-Acetyl-L-ornithine + L-Glutamate <=> N-Acetyl-L-glutamate + Ornithine  (default)
   Genes: argJ [I6I72_13440]
   Rhea 15349, 15350; KEGG R02282; MetaNetX MNXR102221

3. Acetylglutamate kinase (ACGK), EC 2.7.2.8
   N-Acetyl-L-glutamate + ATP => N-Acetyl-L-glutamyl 5-phosphate + ADP  (default)
   Genes: argB [I6I72_13445]
   Rhea 14629, 14630; KEGG R02649; MetaNetX MNXR95256

4. N-acetyl-g-glutamyl-phosphate reductase (AGPR), EC 1.2.1.38
   N-Acetyl-L-glutamate 5-semialdehyde + Nicotinamide adenine dinucleotide phosphate + Phosphate <=> N-Acetyl-L-glutamyl 5-phosphate + H+ + Nicotinamide adenine dinucleotide phosphate - reduced  (default)
   Genes: argC [I6I72_13435]
   Rhea 21588, 21589; KEGG R03443; MetaNetX MNXR95530

5. Aspartate-semialdehyde dehydrogenase (ASAD), EC 1.2.1.11
   L-Aspartate 4-semialdehyde + Nicotinamide adenine dinucleotide phosphate + Phosphate <=> 4-Phospho-L-aspartate + H+ + Nicotinamide adenine dinucleotide phosphate - reduced  (default)
   Genes: I6I72_RS06185 [I6I72_06185]
   Rhea 24284, 24285; KEGG R02291; MetaNetX MNXR96039

6. Aspartate kinase (ASPK), EC 2.7.2.4
   L-Aspartate + ATP <=> 4-Phospho-L-aspartate + ADP  (default)
   Genes: I6I72_RS06190 [I6I72_06190]
   Rhea 23776, 23777; KEGG R00480; MetaNetX MNXR96085

7. Dihydroxy-acid dehydratase (2,3-dihydroxy-3-methylbutanoate) (DHAD1), EC 4.2.1.9
   (R)-2,3-Dihydroxy-3-methylbutanoate => 3-Methyl-2-oxobutanoate + H2O  (default)
   Genes: ilvD [I6I72_01175]
   Rhea 24809, 24810; KEGG R04441; MetaNetX MNXR97358

8. 2-isopropylmalate synthase (IPPS), EC 2.3.3.13
   3-Methyl-2-oxobutanoate + Acetyl-CoA + H2O => 3-Carboxy-3-hydroxy-4-methylpentanoate + Coenzyme A + H+  (default)
   Genes: leuA [I6I72_06205]
   Rhea 21524, 21525; KEGG R01213; MetaNetX MNXR100879

9. 2-isopropylmalate hydratase (IPPMIb), EC 4.2.1.33
   2-Isopropylmaleate + H2O <=> 3-Carboxy-3-hydroxy-4-methylpentanoate  (default)
   Genes: leuD [I6I72_00945] and leuC [I6I72_00950]
   Rhea 16293, 16294; KEGG R03968; MetaNetX MNXR100826

10. Valine transaminase (VALTA), EC 2.6.1.42, 2.6.1.6
   2-Oxoglutarate + L-Valine <=> 3-Methyl-2-oxobutanoate + L-Glutamate  (default)
   Genes: I6I72_RS11490 [I6I72_11490]
   Rhea 24813, 24814; KEGG R01214; MetaNetX MNXR96230

11. Acetylornithine transaminase (ACOTA), EC 2.6.1.11
   N2-Acetyl-L-ornithine + 2-Oxoglutarate <=> N-Acetyl-L-glutamate 5-semialdehyde + L-Glutamate  (default)
   Genes: I6I72_RS13450 [I6I72_13450]
   Rhea 18049, 18050; KEGG R02283; MetaNetX MNXR95388

12. L-alanine transaminase (ALATA_L), EC 2.6.1.2
   2-Oxoglutarate + L-Alanine <=> L-Glutamate + Pyruvate  (default)
   Genes: I6I72_RS08750 [I6I72_08750] or dapC [I6I72_01900]
   Rhea 19453, 19454; KEGG R00258; MetaNetX MNXR95698

13. Aspartate transaminase (ASPTA), EC 2.6.1.1
   2-Oxoglutarate + L-Aspartate <=> L-Glutamate + Oxaloacetate  (default)
   Genes: I6I72_RS08750 [I6I72_08750]
   Rhea 21824, 21825; KEGG R00355; MetaNetX MNXR96079

14. Isoleucine transaminase (ILETA), EC 2.6.1.42
   2-Oxoglutarate + L-Isoleucine <=> (S)-3-Methyl-2-oxopentanoate + L-Glutamate  (default)
   Genes: I6I72_RS11490 [I6I72_11490]
   Rhea 24801, 24802; KEGG R02199; MetaNetX MNXR96228

15. Leucine transaminase (LEUTA), EC 2.6.1.42, 2.6.1.6, 2.6.1.67
   2-Oxoglutarate + L-Leucine <=> 4-Methyl-2-oxopentanoate + L-Glutamate  (default)
   Genes: I6I72_RS11490 [I6I72_11490]
   Rhea 18321, 18322; KEGG R01090; MetaNetX MNXR96229

16. Leucine transaminase (irreversible) (LEUTAi), EC 2.6.1.42, 2.6.1.6, 2.6.1.67
   4-Methyl-2-oxopentanoate + L-Glutamate => 2-Oxoglutarate + L-Leucine  (default)
   Rhea 18321, 18322; KEGG R01090; MetaNetX MNXR96229

17. Isocitrate dehydrogenase (NADP) (ICDHyr), EC 1.1.1.42
   Isocitrate + Nicotinamide adenine dinucleotide phosphate <=> 2-Oxoglutarate + CO2 + Nicotinamide adenine dinucleotide phosphate - reduced  (default)
   Genes: I6I72_RS04220 [I6I72_04220] or I6I72_RS04195 [I6I72_04195]
   Rhea 19629, 19630; KEGG R00267; MetaNetX MNXR100781

18. Phenylalanine transaminase (PHETA1), EC 2.6.1.1, 2.6.1.5, 2.6.1.57, 2.6.1.9
   2-Oxoglutarate + L-Phenylalanine <=> L-Glutamate + Phenylpyruvate  (default)
   Genes: I6I72_RS08750 [I6I72_08750] or pdxR [I6I72_04260]
   Rhea 25152, 25153; KEGG R00694; MetaNetX MNXR126234

19. Tyrosine transaminase (TYRTA), EC 2.6.1.1, 2.6.1.5, 2.6.1.57, 2.6.1.9
   2-Oxoglutarate + L-Tyrosine <=> 3-(4-Hydroxyphenyl)pyruvate + L-Glutamate  (default)
   Genes: I6I72_RS08750 [I6I72_08750] or pdxR [I6I72_04260]
   Rhea 15093, 15094; KEGG R00734; MetaNetX MNXR105000

20. Citrate synthase (CS), EC 2.3.3.1, 2.3.3.16, 2.3.3.3
   Acetyl-CoA + H2O + Oxaloacetate => Citrate + Coenzyme A + H+  (default)
   Genes: I6I72_RS03005 [I6I72_03005]
   Rhea 16845, 16846; KEGG R00351; MetaNetX MNXR96920

21. Aconitate hydratase (ACONT), EC 4.2.1.3
   Citrate <=> Isocitrate  (default)
   Genes: can [I6I72_00570]
   Rhea 10336, 10337; KEGG R01324; MetaNetX MNXR95384

22. 2-aceto-2-hydroxybutanoate synthase (ACHBS), EC 2.2.1.6
   2-Oxobutanoate + H+ + Pyruvate => (S)-2-Aceto-2-hydroxybutanoate + CO2  (default)
   Genes: ilvN [I6I72_01160] or I6I72_RS01165 [I6I72_01165] or I6I72_RS03535 [I6I72_03535]
   Rhea 27654, 27655; KEGG R08648; MetaNetX MNXR95260

23. Acetolactate synthase (ACLS), EC 2.2.1.6
   H+ + 2 Pyruvate => (S)-2-Acetolactate + CO2  (default)
   Genes: I6I72_RS03535 [I6I72_03535] or (ilvN [I6I72_01160] and I6I72_RS01165 [I6I72_01165])
   Rhea 25249, 25250; KEGG R00226; MetaNetX MNXR95271

24. Dihydroxy-acid dehydratase (2,3-dihydroxy-3-methylpentanoate) (DHAD2), EC 4.2.1.9
   (R)-2,3-Dihydroxy-3-methylpentanoate => (S)-3-Methyl-2-oxopentanoate + H2O  (default)
   Genes: ilvD [I6I72_01175]
   Rhea 27694, 27695; KEGG R05070; MetaNetX MNXR97359

25. 3-isopropylmalate dehydrogenase (IPMD), EC 1.1.1.85
   3-Carboxy-2-hydroxy-4-methylpentanoate + Nicotinamide adenine dinucleotide => 3-Carboxy-4-methyl-2-oxopentanoate + H+ + Nicotinamide adenine dinucleotide - reduced  (default)
   Genes: I6I72_RS01065 [I6I72_01065]
   Rhea 10892, 10893; KEGG R04426; MetaNetX MNXR100878

26. 2-Oxo-4-methyl-3-carboxypentanoate decarboxylation (OMCDC), EC 1.1.1.85
   3-Carboxy-4-methyl-2-oxopentanoate + H+ => 4-Methyl-2-oxopentanoate + CO2  (default)
   Genes: none (spontaneous)
   Rhea 25078, 25079; KEGG R01652; MetaNetX MNXR102180

27. 3-isopropylmalate dehydratase (IPPMIa), EC 4.2.1.33
   3-Carboxy-2-hydroxy-4-methylpentanoate <=> 2-Isopropylmaleate + H2O  (default)
   Genes: leuD [I6I72_00945] and leuC [I6I72_00950]
   Rhea 10676, 10677; KEGG R04001; MetaNetX MNXR100827

Genes: argB, ilvN, I6I72_RS01165, I6I72_RS03535, I6I72_RS10770, I6I72_RS03145, I6I72_RS04085, can, I6I72_RS13450, argC, I6I72_RS08750, dapC, I6I72_RS06185, I6I72_RS06190, I6I72_RS03005, ilvD, I6I72_RS04220, I6I72_RS04195, I6I72_RS11490, I6I72_RS01065, leuD, leuC, leuA, argJ, pdxR